MNXR202814: reaction in the MetaNetX namespace

Reaction: formaldehyde + CO2 + methyldehydrofosmidomycin + succinate = 2-oxoglutarate + 2-(trimethylamino)-vinylphosphonate + O2
Mass and charge balanced.
Compounds:
- formaldehyde (MNXM1364673; chebi:16842), CH2O, charge 0, SMILES [H]C([H])=O
- CO2 (MNXM13; chebi:16526), CO2, charge 0, SMILES O=C=O
- methyldehydrofosmidomycin (MNXM1409539; chebi:228267), C4H10NO3P, charge 0, SMILES C[NH2+]C/C=C/P(=O)([O-])O
- succinate (MNXM25; chebi:30031), C4H4O4, charge -2, SMILES O=C([O-])CCC(=O)[O-]
- 2-oxoglutarate (MNXM1368744; chebi:16810), C5H4O5, charge -2, SMILES O=C([O-])CCC(=O)C(=O)[O-]
- 2-(trimethylamino)-vinylphosphonate (MNXM1409540; chebi:228268), C5H12NO3P, charge 0, SMILES C[N+](C)(C)/C=C/P(=O)([O-])O
- O2 (MNXM735438; chebi:15379), O2, charge 0, SMILES O=O

The same reaction in each source database:
- Rhea 78307: 2-(trimethylamino)-vinylphosphonate + 2-oxoglutarate + O2 = methyldehydrofosmidomycin + formaldehyde + succinate + CO2
